Pathway: UMP biosynthesis via de novo pathway
Organism: Burkholderia vietnamiensis (strain G4 / LMG 22486) (Burkholderia cepacia (strain R1808))

Class: Pyrimidine metabolism

Sub-pathway: (S)-dihydroorotate from bicarbonate
Step 2 of 3: Aspartate carbamoyltransferase catalytic subunit, gene pyrB (Bcep1808_0801), UniProt A4JC10, EC 2.1.3.2
  carbamoyl phosphate + L-aspartate = N-carbamoyl-L-aspartate + phosphate + H(+) [RHEA:20013]
  Evidence for the pathway: by sequence model
